MNXR101880: NADH transport, glyoxysome

Reaction: PMF [side 1] + NADH [side 1] = PMF [side 2] + NADH [side 2]
Mass and charge balanced. Transport between compartments.

The same reaction in each source database:
- BiGG NADH_h_tx (NADH transport, glyoxysome): H+ [peroxisome] + Nicotinamide adenine dinucleotide - reduced [peroxisome] = H+ [cytosol] + Nicotinamide adenine dinucleotide - reduced [cytosol]
- ModelSEED rxn34247 (NADH transport, glyoxysome; NADH transport; R_NADH(h)tg): NADH [inside] + H+ [inside] = NADH [outside] + H+ [outside]
- ModelSEED rxn34460 (NADH transport, glyoxysome; NADH transport; R_NADH_LPAREN_h_RPAREN_tx): NADH [inside] + H+ [inside] = NADH [outside] + H+ [outside]
